AP2B1 (adaptor-related protein complex 2, beta 1 subunit)
Signalling relations curated in SPIKE. Organism: Homo sapiens.

- Interacts with: RNPS1 (Y2H) [PMID 17145710, 17353931]; TUBGCP4 (Y2H) [PMID 16189514]; NECAP2 (Y2H) [PMID 16189514, 17145710]; APC (Y2H) [PMID 20936779]; THAP1 (IP) [PMID 16189514, 16713569]; AP1M2 (IP) [PMID 16189514]; GRB2 [PMID 12577067]; BUB1B (IP) [PMID 16189514]; TERF2IP (IP) [PMID 16189514]; NUP54 (IP) [PMID 16189514]; TENT5C (IP) [PMID 16189514]; AP2A2 (IP) [PMID 16189514]; MLH1 (IP) [PMID 16189514]; AP2M1 (IP) [PMID 16189514, 16713569]; AP2S1 (IP) [PMID 16189514]; LDLRAP1 (IP) [PMID 16189514]; RIBC2 (IP) [PMID 16189514]; MEA1 (IP) [PMID 16189514]; KIAA0408 (IP) [PMID 16189514]; DHX58 (Y2H) [PMID 16189514]; AP1M1 (IP) [PMID 9341158, 9420248, 16189514]; ATP6V1G1 (IP) [PMID 16189514]; POM121 (IP) [PMID 16189514, 16713569]